Caption: Proposed roles of AR and WNT signaling in mammary gland development and breast cancer. In breast cells, activated androgen/AR binds to ARE or ERE in its target genes. In ERα+ cells, it largely works as a tumor suppressor by inhibiting estrogen/ERα signaling and/or WNT signaling; in ERα− cells or even in ERα+ cells that have become resistant to hormone therapy (targeting the estrogen/ER pathway), AR may function as an oncoprotein by activating WNT signaling and/or other oncogenic pathways. Under different cellular contexts, AR may utilize different co-regulators (e.g., LSD1, or other co-regulators remain to be defined (X?, Y?, or Z?)) to control distinct downstream programs.
Paper: A Tale of Two Signals: AR and WNT in Development and Tumorigenesis of Prostate and Mammary Gland. Hubert Pakula, et al. Cancers (Basel). 2017 Feb;9(2):14. PMC5332937, F5
Pathway figure: Proposed roles of AR and WNT signaling in mammary gland development and breast cancer
